Pathway: biotin biosynthesis
Organism: Campylobacter curvus (strain 525.92)

Class: Cofactor biosynthesis

Sub-pathway: biotin from 7,8-diaminononanoate
Step 2 of 2: Biotin synthase, gene bioB (Ccur92_16720), UniProt A7H0I4, EC 2.8.1.6
  (4R,5S)-dethiobiotin + (sulfur carrier)-SH + 2 reduced [2Fe-2S]-[ferredoxin] + 2 S-adenosyl-L-methionine = (sulfur carrier)-H + biotin + 2 5'-deoxyadenosine + 2 L-methionine + 2 oxidized [2Fe-2S]-[ferredoxin] [RHEA:22060]
  Cofactors: [4Fe-4S] cluster, [2Fe-2S] cluster
  Evidence for the pathway: by sequence model
